Schematic diagram for the Notch signaling pathway
Mammary stem cells, self-renewal pathways, and carcinogenesis. Suling Liu, et al. Breast Cancer Res. 2005;7(3):86-95. PMC1143566, F3

A schematic diagram for the Notch signaling pathway. Upon binding of the DSL ligand, Notch signaling is modulated by fringe, and Notch receptors are activated by serial cleavage events involving members of the ADAM (for 'a disintegrin and metalloproteinase') protease family, as well as an intramembrane cleavage regulated by γ-secretase (presenilin). This intramembrane cleavage is followed by translocation of the intracellular domain on Notch to the nucleus, where it acts on downstream targets. CBF, C promoter binding factor; HDAC, histone deacetylase; HAT, histone acetyltransferase.
